EC 1.2.1.79: succinate-semialdehyde dehydrogenase (NADP(+))

Reaction catalysed:
- succinate semialdehyde + NADP(+) + H2O = succinate + NADPH + 2 H(+)
Comments:
- This enzyme participates in the degradation of glutamate and 4-aminobutyrate.
- It is similar to EC 1.2.1.24 and EC 1.2.1.16 but is specific for NADP(+).
- The enzyme from Escherichia coli is 20-fold more active with NADP(+) than NAD(+).
Class: Oxidoreductases (EC 1.-.-.-) > Acting on the aldehyde or oxo group of donors (EC 1.2.-.-) > With NAD(+) or NADP(+) as acceptor (EC 1.2.1.-)
Rhea reactions: succinate semialdehyde + NADP(+) + H2O = succinate + NADPH + 2 H(+) (RHEA:13213)
Pathways recorded on its proteins:
- Amino-acid degradation; 4-aminobutanoate degradation (5)
- Amino-acid degradation (1)

Swiss-Prot proteins (20 in 15 organisms):
- Bacillus subtilis (strain 168): gabD (P94428)
- Deinococcus radiodurans (strain ATCC 13939 / DSM 20539 / JCM 16871 / CCUG 27074 / LMG 4051 / NBRC 15346 / NCIMB 9279 / VKM B-1422 / R1): ssdA (O32507)
- Escherichia coli (strain K12): gabD (P25526)
- Mycobacterium avium (strain 104): gabD1 (A0QMB9)
- Mycobacterium bovis (strain ATCC BAA-935 / AF2122/97): gabD2 (Q7TZP3)
- Mycobacterium bovis (strain BCG / Pasteur 1173P2): gabD1 (A1KF54), gabD2 (A1KJE8)
- Mycobacterium leprae (strain TN): gabD1 (O69497)
- Mycobacterium tuberculosis (strain ATCC 25177 / H37Ra): gabD1 (A5TYV9), gabD2 (A5U390)
- Mycobacterium tuberculosis (strain ATCC 25618 / H37Rv): gabD1 (P9WNX9), gabD2 (P9WNX7)
- Mycobacterium tuberculosis (strain CDC 1551 / Oshkosh): gabD1 (P9WNX8), gabD2 (P9WNX6)
- Mycobacterium ulcerans (strain Agy99): gabD1 (A0PN13), gabD2 (A0PST9)
- Mycolicibacterium paratuberculosis (strain ATCC BAA-968 / K-10) (Mycobacterium paratuberculosis): gabD1 (Q73TP5)
- Mycolicibacterium smegmatis (strain ATCC 700084 / mc(2)155) (Mycobacterium smegmatis): gabD2 (A0R4Q0)
- Sinorhizobium fredii (strain NBRC 101917 / NGR234): gabD (P55653)
- Synechocystis sp. (strain ATCC 27184 / PCC 6803 / Kazusa): gabD (Q55585)
